Reduced, Posterior swim bladder inflation leads to Reduced, Swimming performance
Key event relationship 1028, AOP-Wiki
Upstream event: Reduced, Posterior swim bladder inflation
Downstream event: Reduced, Swimming performance

Taxa (evidence): zebrafish (high), fathead minnow (moderate), bluefin tuna (moderate), Dicentrarchus labrax (moderate), Perca flavescens (moderate), Salmo salar (moderate)
Life stages: Embryo (high)
Sex: Unspecific (moderate)

Part of:
- Deiodinase 2 inhibition leading to increased mortality via reduced posterior swim bladder inflation (AOP 155)
- Deiodinase 1 inhibition leading to increased mortality via reduced posterior swim bladder inflation (AOP 157)

Description:
Effects on swim bladder inflation can alter swimming performance and buoyancy of fish, which is essential for predator avoidance, energy sparing, migration, reproduction and feeding behaviour, resulting in increased mortality.

Weight of evidence:
The weight of evidence supporting a direct linkage between these two KEs, i.e. reduced posterior swim bladder inflation and reduced swimming performance, is moderate.

Biological plausibility:
The posterior chamber of the swim bladder has a function in regulating the buoyancy of fish (Roberston et al., 2007). Fish rely on the lipid and gas content in their body to regulate their position within the water column, with the latter being more efficient at increasing body buoyancy. Therefore, fish with functional swim bladders have no problem supporting their body (Brix 2002), while it is highly likely that impaired inflation severely impacts swimming performance, as has been suggested previously (Bagci et al., 2015; Hagenaars et al., 2014). Fish without a functional swim bladder are severely disadvantaged, making the likelihood of surviving smaller. Stoyek et al. (2011) showed that the posterior chamber volume is maintained at a stable level at varying pressures corresponding to varying depths through gas exchange with the anteror chamber.

Empirical evidence:
Buoyancy is one of the primary mechanisms of fish to regulate behaviour, swimming performance and energy expenditure. There is extensive evidence of a link between reduced posterior chamber inflation and reduced swimming performance:
- Stewart and Gee (1981) showed that fathead minnows swimming from still water to a current resorbed gas to fill the swim bladder and tailor buoyancy precisely to the level were swimming is most efficient.
- Lindsey et al., 2010 reported that zebrafish larvae that fail to inflate their swim bladder use additional energy to maintain buoyancy (Lindsey et al., 2010, Goodsell et al., 1996), possibly contributing to reduced swimming activity. Furthermore, they reported that the range of swimming depth varies with stages of swim bladder development.
- Czesny et al., 2005 reported that yellow perch larvae without inflated swim bladders capture free-swimming prey poorly and expend more energy on feeding and maintaining their position within the water column, due to impacted swimming behaviour.
- Kurata et al., 2014 observed that Bluefin tuna larvae present at the bottom of a tank, incapable of swimming upwards, had significantly lower swim bladder inflation.
- Chatain (1994) associated sea bass larvae with non-inflated swim bladders with numerous complications, such as spinal deformities and lordosis and reduced growth rates, adding to the impact on swimming behaviour.
- An increasing incidence of swim bladder non-inflation has also been reported in Atlantic salmon. Affected fish had severely altered balance and buoyancy, observed through a specific swimming behaviour, as the affected fish were swimming upside down in an almost vertical position (Poppe et al., 1977).
- Permanent DIO 2 deficiency in zebrafish was shown to result in reduced posterior chamber inflation and disturbed locomotor activity (Houbrechts et al., 2016).
- Michiels et al. (2017) showed that both for controls and zebrafish embryos exposed to an environmental sample, the swimming distance was significantly lower in larvae that failed to inflate the posterior chamber compared to larvae from the same treatment that had inflated posterior chambers.
- Exposure of zebrafish embryos to thyroid disrupting compounds resulted in an effect on posterior chamber inflation as well as on the swimming distance in the larval stage (Stinckens et al., unpublished).
- All zebrafish larvae that failed to inflate the posterior chamber after exposure to 2 mg/L iopanoic acid (IOP), died by the age of 9 dpf (Stinckens et al., 2020). Since larvae from the same group that were able to inflate the posterior chamber survived, it is plausible to assume that uninflated posterior chambers limited the ability to swim and find food.
- Hagenaars et al. (2014) showed that zebrafish embryos exposed to 4.28 mg/L PFOS had lower swimming speeds when the posterior chamber was not inflated. It should be noted that almost all larvae with a non-inflated swimbladder had a spinal curvature and it could therefore not statistically be determined whether the reduced swimming speed was due to a spinal curvature, a non-inflated swim bladder or the interaction of both.
- Knockdown of deiodinase 3 (expected to lead to hyperthyroidism) in zebrafish was shown to result in both impaired inflation of the posterior chamber and reduced swimming activity and escape response (Heijlen et al., 2014; Bagci et al., 2015).
- Massei et al. (in preparation) showed that impaired swim bladder inflation and reduced swimming activity of 5 day old zebrafish larvae were correlated after exposure to narcotics.

Uncertainties and inconsistencies:
Robertson et al., (2007) reported that the swim bladder only becomes functional as a buoyancy regulator when it is fully developed into a double-chambered swim bladder. This implies that effects on posterior chamber inflation would not directly result in effects on swimming capacity. However, it was also reported that gas in the swim bladder increases the buoyancy of zebrafish larvae already just after initial inflation, while it would be actively controlled only after 28–30 d post hatch. Therefore, an effect on swimming capacity is still likely.
Exposure of zebrafish embryos to 6-propylthiouracil (PTU) resulted in an effect on posterior chamber inflation, but did not result in a direct effect on the swimming distance in the larval stage (Stinckens et al., unpublished). Vergauwen et al. (2015) reported decreased swimming activity as well as impaired posterior chamber inflation after exposure to phenanthrene, a non-polar narcotic, but there was no significant difference between swimming activity of larvae with our without inflated posterior chamber within the same treatment. Possibly, the impact of baseline toxicity on respiration and energy metabolism was more important in decreasing swimming activity compared to impaired inflation of the posterior chamber.
It has been difficult to unambiguously attribute reduced swimming activity to impaired inflation of the posterior chamber, since swimming activity can be altered via different modes of action including altered energy metabolism, altered brain development and thus swimming behaviour. For example, the swimming activity of zebrafish larvae was reduced after 5 days of exposure to 2-mercaptobenzothiazole (MBT), while they had inflated posterior chambers.

Quantitative understanding:
The quantitative understanding of the linkage between impaired posterior chamber inflation and effect on swimming behaviour is limited.

Response-response relationship:
Relations between reduced swim bladder inflation and reduced swimming performance are currently based on a binary observation of swim bladder inflation. Several studies have shown that larvae with inflated swim bladders have higher swiming activity compared to larvae that failed to inflate the swim bladder. No direct relationship between swim bladder surface (quantitative measure of swim bladder inflation) and swimming performance has been reported yet.

Time scale:
The data of Michiels et al. (2017) and Stinckens et al. (unpublished) on swim bladder inflation and swimming activity have been collected on the same day. The process of posterior chamber inflation normally occurs during a specific developmental time frame, resulting in limited flexibility to explore temporal concordance. Based on the biologically plausible direct importance of swim bladder functionality to swimming performance, no lag is expected.

Taxonomic applicability:
Taxonomic: Importance of proper functioning of the swim bladder for supporting natural swimming behaviour can be plausibly assumed to be generally applicable to fish possessing a posterior chamber. Evidence exists for a wide variety of freshwater and marine fish species.
Life stage: This KER is only applicable to early embryonic development, which is the period where the posterior swim bladder chamber inflates. To what extent fish can survive and swim with partly inflated swim bladders during later life stages is unknown.
Sex: This KE/KER is plausibly applicable to both sexes. Sex differences are not often investigated in tests using early life stages of fish. In Medaka, sex can be morphologically distinguished as soon as 10 days post fertilization. Females appear more susceptible to thyroid‐induced swim bladder dysfunction compared with males (Godfrey et al., 2019). In zebrafish and fathead minnow, it is currently unclear whether sex-related differences are important in determining the magnitude of the changes in this KE/KER. Zebrafish are undifferentiated gonochorists since both sexes initially develop an immature ovary (Maack and Segner, 2003). Immature ovary development progresses until approximately the onset of the third week. Later, in female fish immature ovaries continue to develop further, while male fish undergo transformation of ovaries into testes. Final transformation into testes varies among male individuals, however finishes usually around 6 weeks post fertilization. Since the posterior chamber inflates around 5 days post fertilization in zebrafish, when sex differentiation has not started yet, sex differences are expected to play a minor role. Fathead minnow gonad differentiation also occurs during larval development. Fathead minnows utilize a XY sex determination strategy and markers can be used to genotype sex in life stages where the sex is not yet clearly defined morphologically (Olmstead et al., 2011). Ovarian differentiation starts at 10 dph followed by rapid development (Van Aerle et al., 2004). At 25 dph germ cells of all stages up to the primary oocytes stage were present and at 120 dph, vitellogenic oocytes were present. The germ cells (spermatogonia) of the developing testes only entered meiosis around 90–120 dph. Mature testes with spermatozoa are present around 150 dph. Since the posterior chamber inflates around 6 days post fertilization (1 dph) in fathead minnows, sex differences are expected to play a minor role in the current AOP.

References:
Bagci, E., Heijlen, M., Vergauwen, L., Hagenaars, A., Houbrechts, A.M., Esguerra, C.V.,Blust, R., Darras, V.M., Knapen, D., 2015. Deiodinase knockdown during earlyzebrafish development affects growth, development, energy metabolism,motility and phototransduction. PLoS One 10, e0123285, http://dx.doi.org/10.1371/journal.pone.0123285.
Brix O (2002) The physiology of living in water. In: Hart PJ, Reynolds J (eds) Handbook of Fish Biology and Fisheries, Vol. 1, pp. 70–96. Blackwell Publishing, Malden, USA.
Chatain, B., 1994. Abnormal swimbladder development and lordosis in sea bass (Dicentrarchus labrax) and sea bream (Sparus auratus). Aquaculture 119:371–379.
Czesny, S.J., Graeb, B.D.S., Dettmersn, J.M., 2005. Ecological consequences of swimbladder noninflation for larval yellow perch. Trans. Am. Fish. Soc. 134,1011–1020, http://dx.doi.org/10.1577/T04-016.1.
Godfrey A, Hooser B, Abdelmoneim A, Sepulveda MS. 2019. Sex-specific endocrine-disrupting effects of three halogenated chemicals in japanese medaka. Journal of Applied Toxicology. 39(8):1215-1223.
Goodsell, D.S., Morris, G.M., Olsen, A.J. 1996. Automated docking of fleixble ligands. Applications of Autodock. J. Mol. Recogonition, 9:1-5.
Hagenaars, A., Stinckens, E., Vergauwen, L., Bervoets, L., Knapen, D., 2014. PFOS affects posterior swim bladder chamber inflation and swimming performanceof zebrafish larvae. Aquat. Toxicol. 157, 225–235, http://dx.doi.org/10.1016/j.aquatox.2014.10.017.
Heijlen, M., Houbrechts, A., Bagci, E., Van Herck, S., Kersseboom, S., Esguerra, C., Blust, R., Visser, T., Knapen, D., Darras, V., 2014. Knockdown of type 3 iodothyronine deiodinase severely perturbs both embryonic and early larval development in zebrafish. Endocrinology 155, 1547-1559.
Houbrechts, A.M., Delarue, J., Gabriels, I.J., Sourbron, J., Darras, V.M., 2016. Permanent Deiodinase Type 2 Deficiency Strongly Perturbs Zebrafish Development, Growth, and Fertility. Endocrinology 157, 3668-3681.
Kurata, M., Ishibashi, Y., Takii, K., Kumai, H., Miyashita, S., Sawada, Y., 2014.Influence of initial swimbladder inflation failure on survival of Pacific bluefintuna, Thuunus orientalis (Temminck and Schlegl) larvae. Aquacult. Res. 45,882–892.
Lindsey, B.W., Smith, F.M., Croll, R.P., 2010. From inflation to flotation: contributionof the swimbladder to whole-body density and swimming depth duringdevelopment of the zebrafish (Danio rerio). Zebrafish 7, 85–96, http://dx.doi.org/10.1089/zeb.2009.0616.
Maack, G., Segner, H., 2003. Morphological development of the gonads in zebrafish. Journal of Fish Biology 62, 895-906.
Massei R et al. (in preparation) Sublethal adverse effects of non-polar narcotics in the zebrafish embryo.
Michiels, E.D.G., Vergauwen, L., Hagenaars, A., Fransen, E., Van Dongen, S., Van Cruchten, S.J., Bervoets, L., Knapen, D., 2017. Evaluating Complex Mixtures in the Zebrafish Embryo by Reconstituting Field Water Samples: A Metal Pollution Case Study. International Journal of Molecular Sciences 18, 539.
Nagabhushana A, Mishra RK. 2016. Finding clues to the riddle of sex determination in zebrafish. Journal of Biosciences. 41(1):145-155.
Olmstead AW, Villeneuve DL, Ankley GT, Cavallin JE, Lindberg-Livingston A, Wehmas LC, Degitz SJ. 2011. A method for the determination of genetic sex in the fathead minnow, pimephales promelas, to support testing of endocrine-active chemicals. Environmental Science & Technology. 45(7):3090-3095.
Poppe, T.T., Hellberg, H., Griffiths, D., Mendal, H. 1977. Swim bladder abnormality in farmed Atlantic salmon, Salmo salar. Diseases of aquatic organisms 30:73-76.
Roberston, G.N., McGee, C.A.S., Dumbarton, T.C., Croll, R.P., Smith, F.M., 2007.Development of the swim bladder and its innervation in the zebrafish, Danio rerio. J. Morphol. 268, 967–985, http://dx.doi.org/10.1002/jmor.
Stewart, D.B., Gee, J.H., 1981. Mechanisms of buoyancy adjustments and effects of water velocity and temperature on ability to maintain buoyancy in fathead minnows, Pimephales promelas, Rafinesque. Comparative Biochemistry and Physiology a-Physiology 68, 337-347.
Stinckens, E., Vergauwen, L., Blackwell, B.R., Anldey, G.T., Villeneuve, D.L., Knapen, D., 2020. Effect of Thyroperoxidase and Deiodinase Inhibition on Anterior Swim Bladder Inflation in the Zebrafish. Environmental Science & Technology 54, 6213-6223.
Stinckens, E., Vergauwen, L., Schroeder, A.L., Maho, W., Blackwell, B., Witter, H.,Blust, R., Ankley, G.T., Covaci, A., Villenueve, D.L., Knapen, D., 2016. Disruption of thyroid hormone balance after 2-mercaptobenzothiazole exposure causes swim bladder inflation impairment—part II: zebrafish. Aquat. Toxicol. 173:204-17.
Stoyek, M.R., Smith, F.M., Croll, R.P., 2011. Effects of altered ambient pressure on the volume and distribution of gas within the swimbladder of the adult zebrafish, Danio rerio. Journal of Experimental Biology 214, 2962-2972.
van Aerle R, Runnalls TJ, Tyler CR. 2004. Ontogeny of gonadal sex development relative to growth in fathead minnow. Journal of Fish Biology. 64(2):355-369.
Vergauwen, L., Schmidt, S.N., Stinckens, E., Maho, W., Blust, R., Mayer, P., Covaci, A., Knapen, D., 2015. A high throughput passive dosing format for the Fish Embryo Acute Toxicity test. Chemosphere 139, 9-17.